G2/mitotic-specific cyclin 2
KEGG ortholog K23469
Symbol: CLB2

[Pathways]
- MAPK signaling pathway - yeast (map04011)
- Cell cycle - yeast (map04111)

[Genes in model organisms]
- Saccharomyces cerevisiae (budding yeast): CLB2
- Schizosaccharomyces pombe (fission yeast): cdc13, cig2

[Cross-references]
- COG: COG5024

[References]
- Machu C et al. Spatially distinct functions of Clb2 in the DNA damage response. Cell Cycle 13:383-98 (2014) PMID:24300211
